PathWhiz reactions with no enzyme recorded

araB => L-ribulokinase
L-Ribulose <=> L-Arabinose
L-Ribulose => L-Ribulose 5-phosphate
L-Ribulose 5-phosphate <=> Xylulose 5-phosphate
Thrombopoietin (THPO) + Thrombopoietin receptor (MPL) => THPO-MPL complex
Tyrosine-protein kinase JAK2 => [THPO-MPL complex:Tyrosine-protein kinase JAK2]
Thrombopoietin (THPO) + Thrombopoietin receptor (MPL) => THPO-MPL-JAK2 complex
Thrombopoietin (THPO) + Thrombopoietin receptor (MPL) => THPO-MPL-GRB2-SOS1 complex
Tyrosine-protein kinase JAK2 => THPO-MPL-JAK2 complex
Growth factor receptor-bound protein 2 => THPO-MPL-GRB2-SOS1 complex
Growth factor receptor-bound protein 2 => GRB2-SHC1-SOS1 complex
SHC-transforming protein 1 => GRB2-SHC1-SOS1 complex
Son of sevenless homolog 1 => GRB2-SHC1-SOS1 complex
Son of sevenless homolog 1 => THPO-MPL-GRB2-SOS1 complex
THPO-MPL-GRB2-SOS1 complex + GRB2-SHC1-SOS1 complex + Guanosine triphosphate => Guanosine diphosphate + p
L-Alanyl-tRNA(Ala) + [Large 60S Ribosomal Subunit:Small 40S Ribosomal Subunit:mRNA] => [L-Alanyl-tRNA(Ala):Large 60S Ribosomal Subunit:Small 40S Ribosomal Subunit:mRNA]
L-Arginyl-tRNA(Arg) + [Large 60S Ribosomal Subunit:Small 40S Ribosomal Subunit:mRNA] => [L-Arginyl-tRNA(Arg):Large 60S Ribosomal Subunit:Small 40S Ribosomal Subunit:mRNA]
L-Asparaginyl-tRNA(Asn) + [Large 60S Ribosomal Subunit:Small 40S Ribosomal Subunit:mRNA] => [L-Asparaginyl-tRNA(Asn):Large 60S Ribosomal Subunit:Small 40S Ribosomal Subunit:mRNA]
L-Aspartyl-tRNA(Asp) + [Large 60S Ribosomal Subunit:Small 40S Ribosomal Subunit:mRNA] => [L-Aspartyl-tRNA(Asp):Large 60S Ribosomal Subunit:Small 40S Ribosomal Subunit:mRNA]
L-Cysteinyl-tRNA(Cys) + [Large 60S Ribosomal Subunit:Small 40S Ribosomal Subunit:mRNA] => [L-Cysteinyl-tRNA(Cys):Large 60S Ribosomal Subunit:Small 40S Ribosomal Subunit:mRNA]
L-Glutaminyl-tRNA(Gln) + [Large 60S Ribosomal Subunit:Small 40S Ribosomal Subunit:mRNA] => [L-Glutaminyl-tRNA(Gln):Large 60S Ribosomal Subunit:Small 40S Ribosomal Subunit:mRNA]
L-Glutamyl-tRNA(Glu) + [Large 60S Ribosomal Subunit:Small 40S Ribosomal Subunit:mRNA] => [L-Glutamyl-tRNA(Glu):Large 60S Ribosomal Subunit:Small 40S Ribosomal Subunit:mRNA]
Glycyl-tRNA(Gly) + [Large 60S Ribosomal Subunit:Small 40S Ribosomal Subunit:mRNA] => [Glycyl-tRNA(Gly):Large 60S Ribosomal Subunit:Small 40S Ribosomal Subunit:mRNA]
L-Histidyl-tRNA(His) + [Large 60S Ribosomal Subunit:Small 40S Ribosomal Subunit:mRNA] => [L-Histidyl-tRNA(His):Large 60S Ribosomal Subunit:Small 40S Ribosomal Subunit:mRNA]
L-Isoleucyl-tRNA(Ile) + [Large 60S Ribosomal Subunit:Small 40S Ribosomal Subunit:mRNA] => [L-Isoleucyl-tRNA(Ile):Large 60S Ribosomal Subunit:Small 40S Ribosomal Subunit:mRNA]
L-Leucyl-tRNA(Leu) + [Large 60S Ribosomal Subunit:Small 40S Ribosomal Subunit:mRNA] => [L-Leucyl-tRNA(Leu):Large 60S Ribosomal Subunit:Small 40S Ribosomal Subunit:mRNA]
L-Lysyl-tRNA(Lys) + [Large 60S Ribosomal Subunit:Small 40S Ribosomal Subunit:mRNA] => [L-Lysyl-tRNA(Lys):Large 60S Ribosomal Subunit:Small 40S Ribosomal Subunit:mRNA]
L-Methionyl-tRNA(Met) + [Large 60S Ribosomal Subunit:Small 40S Ribosomal Subunit:mRNA] => [L-Methionyl-tRNA(Met):Large 60S Ribosomal Subunit:Small 40S Ribosomal Subunit:mRNA]
L-Phenylalanyl-tRNA(Phe) + [Large 60S Ribosomal Subunit:Small 40S Ribosomal Subunit:mRNA] => [L-Phenylalanyl-tRNA(Phe):Large 60S Ribosomal Subunit:Small 40S Ribosomal Subunit:mRNA]
GTPase HRas with GDP, Phosphate <=> GTPase HRas with GTP
GTPase HRas with GTP + RAF proto-oncogene serine/threonine-protein kinase without zinc => RAF proto-oncogene serine/threonine-protein kinase without zinc
RAF proto-oncogene serine/threonine-protein kinase without zinc + Dual specificity mitogen-activated protein kinase kinase 1 => Dual specificity mitogen-activated protein kinase kinase 1
Dual specificity mitogen-activated protein kinase kinase 1 + Mitogen-activated protein kinase 3 => Mitogen-activated protein kinase 3
THPO-MPL-JAK2 complex + Signal transducer and activator of transcription 1-alpha/beta + STAT5A-STAT5B complex + Signal transducer and activator of transcription 3 => Signal transducer and activator of transcription 1-alpha/beta + STAT5A-STAT5B complex + Signal transducer and activator of transcription 3
L-Prolyl-tRNA(Pro) + [Large 60S Ribosomal Subunit:Small 40S Ribosomal Subunit:mRNA] => [L-Prolyl-tRNA(Pro):Large 60S Ribosomal Subunit:Small 40S Ribosomal Subunit:mRNA]
Lysophosphatidic acid receptor 4 => [Lysophosphatidic acid receptor 4:1-phosphatidylinositol 4,5-bisphosphate phosphodiesterase gamma-1]
Lysophosphatidic acid receptor 4 => Lysophosphatidic acid receptor 4 + PLCG1
L-Seryl-tRNA(Ser) + [Large 60S Ribosomal Subunit:Small 40S Ribosomal Subunit:mRNA] => [L-Seryl-tRNA(Ser):Large 60S Ribosomal Subunit:Small 40S Ribosomal Subunit:mRNA]
Ca++ + Diacylglycerol (DG or DAG) + Protein kinase C complex => Protein kinase C complex
STAT5A-STAT5B complex + Signal transducer and activator of transcription 1-alpha/beta + Signal transducer and activator of transcription 3 => [Signal transducer and activator of transcription 5A (STAT5A):Signal transducer and activator of transcription 5B (STAT5B)] + Signal transducer and activator of transcription 1-alpha/beta + Signal transducer and activator of transcription 3 + STAT5A-STAT5B complex
Proto-oncogene c-Fos + Transcription factor AP-1 => FOS-JUN complex
Mitogen-activated protein kinase 3 + Transcription factor AP-1 + Phosphate + Casein kinase II subunit alpha => Transcription factor AP-1
Mitogen-activated protein kinase 3 + Casein kinase II subunit alpha + Transcription factor AP-1 (JUN) with phosphate => Transcription factor AP-1
GTPase HRas-GDP with Phosphate complex => GTPase HRas with GTP
GTPase HRas-GDP with Phosphate complex <=> GTPase HRas with GTP
L-Threonyl-tRNA(Thr) + [Large 60S Ribosomal Subunit:Small 40S Ribosomal Subunit:mRNA] => [L-Threonyl-tRNA(Thr):Large 60S Ribosomal Subunit:Small 40S Ribosomal Subunit:mRNA]
L-Tryptophyl-tRNA(Trp) + [Large 60S Ribosomal Subunit:Small 40S Ribosomal Subunit:mRNA] => [L-Tryptophyl-tRNA(Trp):Large 60S Ribosomal Subunit:Small 40S Ribosomal Subunit:mRNA]
L-Tyrosyl-tRNA(Tyr) + [Large 60S Ribosomal Subunit:Small 40S Ribosomal Subunit:mRNA] => [L-Tyrosyl-tRNA(Tyr):Large 60S Ribosomal Subunit:Small 40S Ribosomal Subunit:mRNA]
L-Valyl-tRNA(Val) + [Large 60S Ribosomal Subunit:Small 40S Ribosomal Subunit:mRNA] => [L-Valyl-tRNA(Val):Large 60S Ribosomal Subunit:Small 40S Ribosomal Subunit:mRNA]
L-Cysteinyl-tRNA(Cys) + [Large 60S Ribosomal Subunit:Small 40S Ribosomal Subunit:mRNA] => [L-Cysteinyl-tRNA(Cys):Large 60S Ribosomal Subunit:Small 40S Ribosomal Subunit:mRNA:L-Glutaminyl-tRNA(Gln):Large 60S Ribosomal Subunit:Small 40S Ribosomal Subunit:mRNA]
L-Glutaminyl-tRNA(Gln) + [Large 60S Ribosomal Subunit:Small 40S Ribosomal Subunit:mRNA] => [L-Cysteinyl-tRNA(Cys):Large 60S Ribosomal Subunit:Small 40S Ribosomal Subunit:mRNA:L-Glutaminyl-tRNA(Gln):Large 60S Ribosomal Subunit:Small 40S Ribosomal Subunit:mRNA]
L-Histidyl-tRNA(His) + [Large 60S Ribosomal Subunit:Small 40S Ribosomal Subunit:mRNA] => [L-Histidyl-tRNA(His):Large 60S Ribosomal Subunit:Small 40S Ribosomal Subunit:mRNA:L-Isoleucyl-tRNA(Ile):Large 60S Ribosomal Subunit:Small 40S Ribosomal Subunit:mRNA]
L-Isoleucyl-tRNA(Ile) + [Large 60S Ribosomal Subunit:Small 40S Ribosomal Subunit:mRNA] => [L-Histidyl-tRNA(His):Large 60S Ribosomal Subunit:Small 40S Ribosomal Subunit:mRNA:L-Isoleucyl-tRNA(Ile):Large 60S Ribosomal Subunit:Small 40S Ribosomal Subunit:mRNA]
L-Seryl-tRNA(Ser) + [Large 60S Ribosomal Subunit:Small 40S Ribosomal Subunit:mRNA] => [L-Seryl-tRNA(Ser):Large 60S Ribosomal Subunit:Small 40S Ribosomal Subunit:mRNA:L-Threonyl-tRNA(Thr):Large 60S Ribosomal Subunit:Small 40S Ribosomal Subunit:mRNA]
L-Threonyl-tRNA(Thr) + [Large 60S Ribosomal Subunit:Small 40S Ribosomal Subunit:mRNA] => [L-Seryl-tRNA(Ser):Large 60S Ribosomal Subunit:Small 40S Ribosomal Subunit:mRNA:L-Threonyl-tRNA(Thr):Large 60S Ribosomal Subunit:Small 40S Ribosomal Subunit:mRNA]
Ascorbic acid => Dehydroascorbic acid + Hydrogen
Dehydroascorbic acid + Hydrogen => Ascorbic acid
1-phosphatidylinositol 4,5-bisphosphate phosphodiesterase gamma-1 + Lysophosphatidic acid receptor 4 => NGF-NGFR complex + [Tumor necrosis factor receptor superfamily member 16 (NGFR):DPM2-KLK2-NGF complex] + Lysophosphatidic acid receptor 4 + 1-phosphatidylinositol 4,5-bisphosphate phosphodiesterase gamma-1
DPM2-KLK2-NGF complex + Tumor necrosis factor receptor superfamily member 16 (NGFR) => [NGF-NGFR complex:DPM2-KLK2-NGF complex:Tumor necrosis factor receptor superfamily member 16 (NGFR):1-phosphatidylinositol 4,5-bisphosphate phosphodiesterase gamma-1 (PLCG1):Lysophosphatidic acid receptor 4]